The Acyltransferase-3/Putative Acetyl-CoA Transporter (ATAT) Family (TC 9.B.97)

Transporter Classification Database family. Class 9: Incompletely Characterized Transport Systems; subclass 9.B: Putative transport proteins. Superfamily: Transmembrane Acyl Transferease (TmAT) Superfamily.

The ATAT (COG1835 or Acyltransferase-3) family includes several proteins implicated in both transport of acyl-CoA derivatives and acyl transfer (Moynihan and Clarke, 2010). These proteins have about 330 aas with about 10 putative TMSs in a possible 5+5 arrangement. This family may be distantly related to TC family 9.B.169.